Pathway: protein lipoylation via endogenous pathway
Organism: Chlamydia abortus (strain DSM 27085 / S26/3) (Chlamydophila abortus)

Class: Protein modification

Sub-pathway: protein N(6)-(lipoyl)lysine from octanoyl-[acyl-carrier-protein]
Step 2 of 2: Lipoyl synthase, gene lipA (CAB903), UniProt Q5L4V4, EC 2.8.1.8
  [[Fe-S] cluster scaffold protein carrying a second [4Fe-4S](2+) cluster] + N(6)-octanoyl-L-lysyl-[protein] + 2 oxidized [2Fe-2S]-[ferredoxin] + 2 S-adenosyl-L-methionine + 4 H(+) = [[Fe-S] cluster scaffold protein] + N(6)-[(R)-dihydrolipoyl]-L-lysyl-[protein] + 4 Fe(3+) + 2 hydrogen sulfide + 2 5'-deoxyadenosine + 2 L-methionine + 2 reduced [2Fe-2S]-[ferredoxin] [RHEA:16585]
  Cofactors: [4Fe-4S] cluster
  Location: Cytoplasm
  Evidence for the pathway: by sequence model
